tetraethylenepentamine
Mus musculus, Comparative Toxicogenomics Database, MeSH C034269

Tetraethylenepentamine results in decreased expression of protein:
- Fn1, Snai1, Twist1 (PMID 26174737)

Tetraethylenepentamine results in increased expression of protein:
- Cdh1 (PMID 26174737)

Effects on cell and tissue processes:
- tetraethylenepentamine results in decreased cell population proliferation, in Breast, Cell Line, Tumor (PMID 26174737)
